Regulatory mechanisms of DDR pathways involved in chemotherapy resistance in NSCLC
Targeting DNA Damage Response-Mediated Resistance in Non-Small Cell Lung Cancer: From Mechanistic Insights to Drug Development. Xue Gong, et al. Curr Oncol. 2025 Jul;32(7). PMC12293334, F3

Regulatory mechanisms of DDR pathways involved in chemotherapy resistance in NSCLC. (A) Regulation of the HR pathway. ERβ1 enhances chemotherapy sensitivity by promoting G2-M cell cycle arrest via activation of checkpoint kinases CHK1/CHK2 and upregulation of CCNG2. NPAS2 contributes to HR repair and chemoresistance by stabilizing H2AX mRNA, promoting γH2AX accumulation, and increasing phosphorylation of ATM and CHK2. ARRB1 functions as an upstream regulator of NPAS2 to promote its expression. RanBP9 is phosphorylated by ATM under genotoxic stress and translocates to the nucleus, where it stabilizes p21 through USP11-mediated deubiquitination, thereby maintaining cell cycle arrest independently of p53. RanBP9 may also interact with Tip60 or MDM2 to enhance p53 stability and function. (B) Regulation of the NER pathway. In the NER pathway, ERCC1 forms a repair complex with XPF to remove damaged DNA. High ERCC1 expression enhances DNA repair capacity and downregulates NDRG1, contributing to chemoresistance. NSCLC, Non-small Cell Lung Cancer; DDR, DNA Damage Response; HR, Homologous Recombination; NER, Nucleotide Excision Repair; ERβ1, Estrogen Receptor β1; CHK, Checkpoint Kinase; CCNG2, Cyclin G2; NPAS2, Neuronal PAS Domain Protein 2; ARRB1, Arrestin Beta 1; ATM, Ataxia Telangiectasia Mutated; RanBP9, Ran-binding Protein 9; USP11, Ubiquitin-specific Peptidase 11; MDM2, Murine Double Minute 2; ERCC1, Excision Repair Cross-complementation Group 1; NDRG1, N-myc Downstream-regulated Gene 1

Candidate Homo sapiens genes, from OCR of the figure and alias matching: ATR, ATM, RANBP9, BRCA2, RAD51, USP11, NPAS2, CCNG2, CDK1, CDK2, ARRB1, MDM2, ERCC1
